Caption: IL-10, IL-22 and IL-22 receptor signalling. Binding of IL-10, IL-22 and IL-26 to their respective receptor complex results in the initiation of various signalling cascades. In all cases the JAK/STAT pathway is the primary pathway known to be activated by ligand binding. IL-10 also activates the PI-3K pathway via the binding of the IRS-2 adaptor molecule to the IL-10R complex. STAT-1 and SHP-1 have also been shown to be activated by IL-10, however, the former is only induced with IFN-γ; preincubation. IL-22 and IL-26, like IL-10, initiate the dimerization of STAT-3, however, IL-22 also activates the JNK, ERK and MAPK pathways as well as STAT1 and -5. IL-22 and -26 also activate the acute phase/pro-inflammatory responses in cells rather than de-activation of the inflammatory response.
Paper: Interleukin-10 suppression of myeloid cell activation — a continuing puzzle. Lynn M Williams, et al. Immunology. 2004 Nov;113(3):281-292. PMC1782589, Figure 3
Pathway figure: IL-10, IL-22 and IL-22 receptor signalling
